Organism: Mus musculus
Source: miRTarBase
Content: experimentally tested microRNA to target interactions; genes are those of the organism named

Weak evidence from HITS-CLIP聽, PMID 24038734 (1):
Tecpr2

microRNA: hsa-miR-6722-3p
